IRX2 (Homo sapiens): relations recorded in Comparative Toxicogenomics Database
Gene-to-gene relations here were derived automatically, often by joining two papers through a shared chemical. They need not mean that one gene acts on the other.

IRX2 has its expression controlled by NOG [PMID 27188386]; TGFB1 [PMID 30165855].
IRX2 is affected by 17beta-estradiol [PMID 18556351, 30165855]; 4,4'-sulfonyldiphenol [PMID 25912373]; N(alpha)-methyl-L-tryptophan [PMID 31054353]; aflatoxin B1 [PMID 27153756]; belinostat [PMID 26272509, 27188386]; benzo[a]pyrene [PMID 27901495]; bisphenol A [PMID 25181051, 26063408, 30816183, 31129395, 32528016, 33476716]; cadmium atom [PMID 24376830]; carbamazepine [PMID 25979313]; cisplatin [PMID 19561079]; dorsomorphin [PMID 27188386]; entinostat [PMID 26272509, 27188386]; gold molecular entity [PMID 34973136]; lead(0) [PMID 28903495]; malathion [PMID 37047231]; methylmercury chloride [PMID 23179753, 26272509, 27188386]; panobinostat [PMID 26272509, 27188386]; paracetamol [PMID 26690555]; permethrin [PMID 37047231]; silicon dioxide [PMID 23806026]; trichostatin A [PMID 24935251, 26272509, 27188386]; valproic acid [PMID 23179753, 24935251, 25192806, 26272509, 27188386, 29154799]; vorinostat [PMID 27188386].